beta-D-Fructose (cpd30321) in ModelSEED biochemistry

formula C6H12O6, charge 0, mass 180.0; SMILES OC[C@H]1O[C@](O)(CO)[C@@H](O)[C@@H]1O; InChIKey RFSUNEUAIZKAJO-ARQDHWQXSA-N

Synonyms: FRUCTOSE; beta-D-arabino-Hexulose; beta-D-arabino-hexulose; beta-D-fructofuranose; beta-Fruit sugar; beta-Levulose; beta-fruit sugar

KEGG C02336; MetaCyc BETA-D-FRUCTOSE; ChEBI 28645

Formed in:
- H2O + Sucrose => alpha-D-Glucose + beta-D-Fructose (rxn15069, EC 3.2.1.20, 3.2.1.26)
- H2O + 6-Phosphosucrose => alpha-D-Glucose 6-phosphate + beta-D-Fructose (rxn15584, EC 3.2.1.26)
- H2O + 6-Phosphosucrose => beta-D-Glucose 6-phosphate + beta-D-Fructose (rxn17953, EC 3.2.1.26)
- (nothing) => beta-D-Fructose (rxn17996, EC 3.2.1.80)
- H2O [inside] + ATP [inside] + beta-D-Fructose [outside] => ADP [inside] + Phosphate [inside] + H+ [inside] + beta-D-Fructose [inside] (rxn18364, EC 3.6.3.17)
- H2O => beta-D-Fructose (rxn25960, EC 3.2.1.153, 3.2.1.26)
- Phosphate + Sucrose <=> Glucose-1-phosphate + beta-D-Fructose (rxn27255, EC 2.4.1.7)
- beta-D-Fructose [outside] <=> beta-D-Fructose [inside] (rxn28572)
- H+ [outside] + beta-D-Fructose [outside] <=> H+ [inside] + beta-D-Fructose [inside] (rxn29546)
- alpha-D-Glucose <=> beta-D-Fructose (rxn34760)
- H2O + beta-D-Fructose 2-phosphate => Phosphate + beta-D-Fructose (rxn34763)
- D-Mannose <=> beta-D-Fructose (rxn34765)
- H2O + Melitose <=> Melibiose + beta-D-Fructose (rxn34780)
- H2O + Stachyose => Manninotriose + beta-D-Fructose (rxn34782)
- H2O + Sucrose => beta-D-Glucose + beta-D-Fructose (rxn34784)
- H2O + 3-Ketosucrose => 3-dehydro-alpha-D-glucose + beta-D-Fructose (rxn35676, EC 3.2.1.-)
- beta-D-Glucose <=> beta-D-Fructose (rxn36732, EC 5.3.1.5)
- NADP + D-Mannitol <=> NADPH + H+ + beta-D-Fructose (rxn36770, EC 1.1.1.138)
- NAD + D-Mannitol <=> NADH + H+ + beta-D-Fructose (rxn36771, EC 1.1.1.67)
- H2O + 1F-beta-D-Fructosylsucrose => Sucrose + beta-D-Fructose (rxn37232, EC 3.2.1.80)
- H2O + 6G,6-kestotetraose => 6G-kestotriose + beta-D-Fructose (rxn37234, EC 3.2.1.-)
- NAD + Sorbitol <=> NADH + H+ + beta-D-Fructose (rxn37282, EC 1.1.1.14)
- H2O + D-fructose-1-phosphate <=> Phosphate + beta-D-Fructose (rxn37439, EC 3.1.3.-)
- H2O + Sucrose 6-phosphate <=> alpha-D-Glucose 6-phosphate + beta-D-Fructose (rxn39433)
- H2O + Sucrose => D-Glucose + beta-D-Fructose (rxn41127, EC 3.2.1.26, 3.2.1.48)
- H2O + Beta-D-Fructofuranosides <=> beta-D-Fructose + Glycosides (rxn41334)
- H2O + alpha-D-glucopyranosyl-(1&harr,2)-beta-D-fructofuranoside 6-phosphate <=> beta-D-Glucose 6-phosphate + beta-D-Fructose (rxn46963)
- D-Fructose <=> beta-D-Fructose (rxn47175)
Consumed in:
- ATP + beta-D-Fructose <=> ADP + H+ + beta-D-Fructose 6-phosphate (rxn15435, EC 2.7.1.1, 2.7.1.4)
- ATP + beta-D-Fructose <=> ADP + H+ + D-fructose-1-phosphate (rxn19991, EC 2.7.1.3)
- UDP-GLUCOSE + beta-D-Fructose <=> UDP + H+ + Sucrose (rxn27256, EC 2.4.1.13)
- beta-D-Fructose <=> beta-D-Fructose_biomass (rxn31136)
- beta-D-Fructose <=> C02336_biomass (rxn31629)
- beta-D-Glucose + beta-D-Fructose <=> Gluconolactone + Sorbitol (rxn35606, EC 1.1.99.28)
- NADP + beta-D-Fructose <=> NADPH + H+ + 5-Dehydro-D-fructose (rxn36725, EC 1.1.1.124)
- ATP + beta-D-Fructose <=> ADP + H+ + D-Hexose 6-phosphate (rxn36736, EC 2.7.1.1)
- ADPglucose + beta-D-Fructose <=> ADP + H+ + Sucrose (rxn37263, EC 2.4.1.13)
- CDP-glucose + beta-D-Fructose <=> H+ + Sucrose + CDP (rxn37265, EC 2.4.1.13)
- UDP-glucose + beta-D-Fructose <=> UDP + H+ + Sucrose (rxn37266, EC 2.4.1.13)
- GDP-glucose + beta-D-Fructose <=> GDP + H+ + Sucrose (rxn37267, EC 2.4.1.13)
- Phosphoenolpyruvate [inside] + beta-D-Fructose [outside] => Pyruvate [inside] + D-fructose-1-phosphate [inside] (rxn37577)
- Phosphoenolpyruvate [inside] + beta-D-Fructose [outside] => Pyruvate [inside] + beta-D-Fructose 6-phosphate [inside] (rxn37578)
- H+ [inside] + PTSH-PHOSPHORYLATED [inside] + beta-D-Fructose [outside] <=> D-fructose-1-phosphate [inside] + Protein-Histidines [inside] (rxn46676)